MNXR107839: 2-propyn-1-al:NAD+ oxidoreductase

Reaction: NADH + 2 H(+) + propynoate = prop-2-ynal + NAD(+) + H2O
Mass and charge balanced.
EC numbers: 1.2.1.3 (aldehyde dehydrogenase (NAD(+)))

The same reaction in each source database:
- KEGG R02940 (2-propyn-1-al:NAD+ oxidoreductase): 2-Propynal + NAD+ + H2O <=> Propynoate + NADH + H+
- MetaCyc RXN-14224: prop-2-ynal + NAD+ + H2O => propynoate + NADH + 2 H+
- Rhea 30879: prop-2-ynal + NAD(+) + H2O = propynoate + NADH + 2 H(+)
- ModelSEED rxn02106 (2-Propyn-1-al:NAD+ oxidoreductase; R02940): H2O + NAD + 2-Propyn-1-al = NADH + 2 H+ + Propynoate
- ModelSEED rxn32954 (2-Propyn-1-al:NAD+ oxidoreductase; rxn738_p): H2O + NAD + 2-Propyn-1-al = NADH + 2 H+ + Propynoate
- ModelSEED rxn32956 (2-Propyn-1-al:NAD+ oxidoreductase; rxn738_m): H2O + NAD + 2-Propyn-1-al = NADH + 2 H+ + Propynoate
